A lipid-related gene of Mus musculus (LIPID MAPS Proteome Database).

EC Number: 6.2.1.3
Summary: The protein encoded by this gene belongs to a family of acyl coenzyme A synthetase proteins, which convert long chain fatty acids to acyl CoA products via an ATP-dependent pathway. This enzyme is enriched in heart, liver and adipose tissue, where it functions in lipid synthesis and mitochondrial and peroxisomal beta-oxidation. In addition, it is expressed in monocytes and macrophages where it appears to have a functionally distinct role in mediating inflammatory and innate immune responses. A pseudogene of this gene is found on chromosome 5. Alternative splicing results in multiple transcript variants. [provided by RefSeq, Oct 2014]
Catalytic Activity: ATP + a long-chain fatty acid + CoA = AMP + diphosphate + an acyl-CoA.
Cofactor: Name=Mg(2+); Xref=ChEBI:CHEBI:18420;
Function: Activation of long-chain fatty acids for both synthesis of cellular lipids, and degradation via beta-oxidation. Preferentially uses oleate, arachidonate, eicosapentaenoate and docosahexaenoate as substrates (By similarity). {ECO:0000250}.
Similarity: Belongs to the ATP-dependent AMP-binding enzyme family. {ECO:0000305}.
Subcellular Location: Mitochondrion outer membrane {ECO:0000250}; Single-pass type III membrane protein {ECO:0000250}. Peroxisome membrane {ECO:0000250}; Single-pass type III membrane protein {ECO:0000250}. Microsome membrane {ECO:0000250}; Single-pass type III membrane protein {ECO:0000250}. Endoplasmic reticulum membrane {ECO:0000250}; Single-pass type III membrane protein {ECO:0000250}.
KEGG pathways: Adipocytokine signaling pathway; PPAR signaling pathway; Peroxisome
GO function: ATP binding (IEA); long-chain fatty acid-CoA ligase activity (IEA)
GO process: adiponectin-activated signaling pathway (IMP); lipid biosynthetic process (IEA); long-chain fatty acid import (IEA); positive regulation of protein serine/threonine kinase activity (IMP); response to drug (IEA); response to nutrient (IEA); response to oleic acid (IEA); response to organic cyclic compound (IEA); triglyceride metabolic process (IEA); xenobiotic catabolic process (IEA)
GO component: endoplasmic reticulum (IEA); integral component of membrane (IEA); mitochondrial outer membrane (IEA); mitochondrion (IDA); peroxisomal membrane (IEA); plasma membrane (IEA)
Domains: AMP-binding, conserved site; AMP-dependent synthetase/ligase

This is Acsl1, acyl-CoA synthetase long-chain family member 1 (Mus musculus).